EC 6.3.2.44: pantoate--beta-alanine ligase (ADP-forming)

Reaction catalysed:
- (R)-pantoate + beta-alanine + ATP = (R)-pantothenate + ADP + phosphate + H(+)
Other names: pantoate--beta-alanine ligase; pantothenate synthetase
Comments:
- The enzyme, characterized from the archaeon Methanosarcina mazei, is involved in the biosynthesis of pantothenate.
- It is different from EC 6.3.2.1, the AMP-forming pantoate-beta-alanine ligase found in bacteria and eukaryota.
- Formerly EC 6.3.2.n5.
Class: Ligases (EC 6.-.-.-) > Forming carbon-nitrogen bonds (EC 6.3.-.-) > Acid--amino-acid ligases (peptide synthases) (EC 6.3.2.-)
Rhea reactions: (R)-pantoate + beta-alanine + ATP = (R)-pantothenate + ADP + phosphate + H(+) (RHEA:27590)
